Caption: Targeting RAF–MEK–ERK signaling pathway. GTP-bounding RAS recruits and activates RAF, which in turn initiates a cascade of protein phosphorylation starting with MEK. Activated MEK phosphorylates ERK that moves from the cytoplasm to the nucleus where it phosphorylates several transcription factors. Mutational activation of RAF–MEK–ERK cascade contributes to progression of the disease. Selective inhibitors of MEK, e.g. trametinib, cause potent and durable suppression of ERK signaling
Paper: Targeting few to help hundreds: JAK, MAPK and ROCK pathways as druggable targets in atypical chronic myeloid leukemia. Stefania Rocca, et al. Mol Cancer. 2018;17:40. PMC5817721, F2
Pathway figure: Targeting RAF–MEK–ERK signaling pathway
